A KEGG ortholog group

[Functional classification]
- KEGG Orthology (KO) > Not Included in Pathway or Brite > Unclassified: metabolism > Enzymes with EC numbers
- Enzymes > 4. Lyases > 4.2  Carbon-oxygen lyases > 4.2.1  Hydro-lyases > 4.2.1.136  this ortholog

Name of this ortholog: ADP-dependent NAD(P)H-hydrate dehydratase
KEGG ortholog K17758
Symbol: nnrD
EC: 4.2.1.136

[Genes in model organisms]
- Bacillus subtilis subsp. subtilis 168: yxkO

[Cross-references]
- COG: COG0063
- GO: 0052855

[References]
- Shumilin IA et al. Identification of unknown protein function using metabolite cocktail screening. Structure 20:1715-25 (2012) PMID:22940582
